MNXR206529: reaction in the MetaNetX namespace

Reaction: (25R)-cholest-5-ene-3beta,26-diol + NADP(+) = 3beta-hydroxy-5-cholestenal + H(+) + NADPH
Mass and charge balanced.
Compounds:
- (25R)-cholest-5-ene-3beta,26-diol (MNXM1363872; chebi:76591), C27H46O2, charge 0, SMILES C[C@@H](CO)CCC[C@@H](C)[C@H]1CC[C@H]2[C@@H]3CC=C4C[C@@H](O)CC[C@]4(C)[C@H]3CC[C@]12C
- NADP(+) (MNXM5; chebi:58349), C21H25N7O17P3, charge -3, SMILES NC(=O)C1=CC=C[N+]([C@@H]2O[C@H](COP(=O)([O-])OP(=O)([O-])OC[C@H]3O[C@@H](N4C=NC5=C4N=CN=C5N)[C@H](OP(=O)([O-])[O-])[C@@H]3O)[C@@H](O)[C@H]2O)=C1
- 3beta-hydroxy-5-cholestenal (MNXM1560308; vmhM:CE1298), C27H44O2, charge 0, SMILES CC(C=O)CCC[C@H](C)[C@@H]1CC[C@@H]2[C@H]3CC=C4C[C@H](O)CC[C@@]4(C)[C@@H]3CC[C@]21C
- H(+) (MNXM1; mnx:PROTON), H, charge 1, SMILES [H+]
- NADPH (MNXM738702; chebi:57783), C21H26N7O17P3, charge -4, SMILES NC(=O)C1=CN([C@@H]2O[C@H](COP(=O)([O-])OP(=O)([O-])OC[C@H]3O[C@@H](N4C=NC5=C4N=CN=C5N)[C@H](OP(=O)([O-])[O-])[C@@H]3O)[C@@H](O)[C@H]2O)C=CC1

The same reaction in each source database:
- VMH RE1827C: Nicotinamide adenine dinucleotide phosphate + 26-hydroxycholesterol => h + Nicotinamide adenine dinucleotide phosphate - reduced + 3beta-hydroxy-5-cholestenal
- VMH RE1827M: Nicotinamide adenine dinucleotide phosphate + 26-hydroxycholesterol => h + Nicotinamide adenine dinucleotide phosphate - reduced + 3beta-hydroxy-5-cholestenal
